Proposed biosynthetic pathway of FQ A
Biosynthesis of a Natural Polyketide-Isoprenoid Hybrid Compound, Furaquinocin A: Identification and Heterologous Expression of the Gene Cluster. Takashi Kawasaki, et al. J Bacteriol. 2006 Feb;188(4):1236-1244. PMC1367238, F6
